Tricarboxylic acid cycle in Burkholderia mallei (strain NCTC 10247)

Class: Carbohydrate metabolism

Sub-pathway: succinate from succinyl-CoA (ligase route)
Step 1 of 1: Succinate--CoA ligase [ADP-forming] subunit beta, gene sucC (BMA10247_0014), UniProt A3MH60, EC 6.2.1.5
  succinyl-CoA + ADP + phosphate => succinate + ATP + CoA [RHEA:17661]
  succinyl-CoA + GDP + phosphate => GTP + succinate + CoA [RHEA:22120]
  Cofactors: Mg(2+)
  Function: Succinyl-CoA synthetase functions in the citric acid cycle (TCA), coupling the hydrolysis of succinyl-CoA to the synthesis of either ATP or GTP and thus represents the only step of substrate-level phosphorylation in the TCA. The beta subunit provides nucleotide specificity of the enzyme and binds the substrate succinate, while the binding sites for coenzyme A and phosphate are found in the alpha subunit.
  Evidence for the pathway: by sequence model
